One subsystem of iND750, a genome-scale metabolic model of Saccharomyces cerevisiae S288C: 3 reactions and 3 genes.

1. Nitrilase, EC 3.5.5.1
   2 H2O + Indole 3 acetonitrile => Indole 3 acetate + Ammonium  (cytosol)
   Genes: NIT3 [YLR351C] or NIT2 [YJL126W]
   Rhea 45778, 45777; KEGG R03093; MetaNetX MNXR102070

2. Urea carboxylase, EC 6.3.4.6
   ATP + Bicarbonate + Urea <=> ADP + Allophanate + H+ + Phosphate  (cytosol)
   Genes: DUR12 [YBR208C]
   Rhea 20898, 20899; KEGG R00774; MetaNetX MNXR105149

3. Allophanate hydrolase, EC 3.5.1.54
   Allophanate + H2O + 3 H+ => 2 CO2 + 2 Ammonium  (cytosol)
   Genes: DUR12 [YBR208C]
   Rhea 19032, 19030; KEGG R00005; MetaNetX MNXR95786

Genes: NIT3, NIT2, DUR12

Subsystem: Nitrogen Metabolism